5-phospho-beta-D-ribosylaminium(1-)
Type: small molecule
Organism: Homo sapiens
Identifier: CHEBI:58681

Curated causal relations that act on it:
PPAT (Amidophosphoribosyltransferase) up-regulates the quantity of 5-phospho-beta-D-ribosylaminium(1-) (small molecule) by chemical modification.
  Evidence (PMID 8106516; Homo sapiens): Two Genes for de Novo Purine Nucleotide Synthesis on Human Chromosome 4 Are Closely Linked and Divergently Transcribed"
  Evidence (PMID 9914248; Homo sapiens): Glutamine PRPP amidotransferase (GPATase) catalyzes the first step of de novo purine biosynthesis, the conversion of 5-phosphoribosyl-(~)l-pyrophosphate (PRPP) to 5-phosphoribosyl-([3)l-amine (PRA). The nitrogen source for the reaction is the amide group of glutamine.

5-phospho-α-D-ribose 1-diphosphate (small molecule) up-regulates the quantity of 5-phospho-beta-D-ribosylaminium(1-) (small molecule) as its precursor.
  Evidence (PMID 9914248; Homo sapiens): Glutamine PRPP amidotransferase (GPATase) catalyzes the first step of de novo purine biosynthesis, the conversion of 5-phosphoribosyl-(~)l-pyrophosphate (PRPP) to 5-phosphoribosyl-([3)l-amine (PRA). The nitrogen source for the reaction is the amide group of glutamine.

GART (Trifunctional purine biosynthetic protein adenosine-3) down-regulates the quantity of 5-phospho-beta-D-ribosylaminium(1-) (small molecule) by chemical modification.
  Evidence (PMID 34283828; Homo sapiens): In humans, GART [phosphoribosylglycinamide formyltransferase (EC 2.1.2.2) / phosphoribosylglycinamide synthetase (EC 6.3.4.13) / phosphoribosylaminoimidazole synthetase (EC 6.3.3.1)] is a trifunctional protein which catalyzes the second, third, and fifth reactions of the ten step de novo purine synthesis (DNPS) pathway. The second step of DNPS is conversion of phosphoribosylamine (5-PRA) to glycineamide ribonucleotide (GAR).